Biosynthesis of bikaverin in Fusarium fujikuroi IMI 58289

Organism: Fusarium fujikuroi IMI 58289 (NCBI taxon 1279085)
Biosynthetic class: PKS
Locus: HF679027.1, positions 100853-119287
Annotation: completeness unknown, quality questionable.

Compounds
bikaverin: C20H14O8, 375.0689 Da; SMILES CC1=CC(=CC2=C1C(=O)C3=C(O2)C(=C4C(=C3O)C(=O)C=C(C4=O)OC)O)OC; bioactivity: Antibiotic (antibacterial), Cytotoxicity; structure evidence: Other (heterologous expression) [doi:10.1111/mmi.14376]; Mass spectrometry [doi:10.1111/j.1365-2672.2007.03581.x]; NMR [doi:10.1111/j.1365-2672.2007.03581.x]; database ids pubchem:5281730, npatlas:NPA020297

Genes, in cluster order
FFUJ_14916 (CCT69238.1; 343 aa, - strand): uncharacterized protein. predicted role: biosynthetic, additional
FFUJ_06742 (CCT67991.1; 2036 aa, - strand): bikaverin cluster-polyketide synthase. predicted role: biosynthetic; domain order SAT - PKS_KS(Iterative-KS) - PKS_AT - PT - ACP - Thioesterase
FFUJ_06743 (CCT67992.1; 489 aa, - strand): bikaverin cluster-monooxygenase. predicted role: other
FFUJ_06744 (CCT67993.1; 453 aa, + strand): bikaverin cluster-O-methyltransferase. predicted role: biosynthetic, additional
FFUJ_06745 (CCT67994.1; 326 aa, + strand): bikaverin cluster-transcription factor enhancer. predicted role: other
FFUJ_06746 (CCT67995.1; 743 aa, - strand): bikaverin cluster-transcription factor
FFUJ_06747 (CCT67996.1; 485 aa, + strand): bikaverin cluster-efflux pump. predicted role: transport

References: PMID 17927749, doi:10.1111/mmi.14376, doi:10.1111/j.1365-2672.2007.03581.x, doi:10.1016/j.jbiosc.2013.09.017, doi:10.29356/jmcs.v63i4.729